Pathway figure: Pathophysiology of acquired aplastic anemia (AA)
Paper: All Roads Lead to Interferon-γ: From Known to Untraveled Pathways in Acquired Aplastic Anemia. Bianca Serio, et al. Medicina (Kaunas). 2023 Dec;59(12). PMC10744863, F1
Possible Homo sapiens genes, matched automatically to the figure's text: IFNG, STAT3, FOXP3, FAS

Caption: Pathophysiology of acquired aplastic anemia (AA). Apoptotic and/or infected hematopoietic stem and progenitor cells (HSPCs) can release unmodified or chemically and/or genetically modified antigens (self-Ags) that are phagocyted by macrophages (Mφs) and presented to antigen-presenting dendritic cells (DCs). These cells process and present Ags to naïve CD4+ T cells, that differentiate toward T helper (Th) 1 phenotype under interleukin (IL)-2, IL-4, tumor necrosis factor alpha (TNF-α), and interferon-gamma (IFNγ), mainly through STAT and HIF-1α signaling pathway activation. DCs via Ag presentation to T-cell receptor (TCR) and Th1 cells sustain effector cytotoxic CD8+ T lymphocyte (CTL) activation through STATs, HIF-1α, and mTORC1/2 signaling. Activated CTLs induce growth inhibition and apoptosis of HSPCs by directly killing cells via granzyme B and perforin release, and by paracrine inhibitory effects of TNF-α, IFNγ, Fas ligand (Fas-L), activation of inducible nitric oxide (NO, *) synthase, and NO release, they also exert cytotoxicity near cells. HSPC growth inhibition is also caused by a decoy receptor function of IFNγ, that binds to growth factors (GFs), such as thrombopoietin, and interferes with their binding to surface receptors. Persistent Ag stimulation induces Th17 differentiation of naïve T cells under IL-6, IL-21, and IL-23 stimulation. Th17 cells also reduce T regulatory cell (Treg) function and numbers because IL-17 and IFNγ augment HIF-1α stabilization which blocks the master transcription factor FOXP3 of Treg. Parts of the figure were drawn by using pictures from Servier Medical Art. Servier Medical Art by Servier is licensed under a Creative Commons Attribution 3.0 Unported License (https://creativecommons.org/licenses/by/3.0/) (accessed on 15 November 2023)
